Reaction: NADH + Fatty-Acyl-CoA = a long-chain fatty aldehyde + CoA + NAD(+)
Not balanced or not checked.

The same reaction in each source database:
- ModelSEED: NAD + CoA + Long-Chain-Aldehydes = NADH + H+ + Fatty-Acyl-CoA

Names: long-chain acyl-CoA reductase; RXN-13273.c; RXN-13273.v
EC numbers: 1.2.1.-
Source identifiers: ModelSEED rxn23520, ModelSEED rxn23522
MetaNetX MNXR176648
